beta-lapachone
Danio rerio, Comparative Toxicogenomics Database, MeSH C014638

Beta-lapachone results in increased expression of mRNA:
- tp53 (PMID 22560901)

Effects on cell and tissue processes:
- beta-lapachone results in increased apoptotic process, in Embryo, Nonmammalian, Blood, Stem Cells (PMID 22560901)
